hypothetical protein (PA3286)

Organism: Pseudomonas aeruginosa PAO1
Location: Cytoplasmic
General function: fatty acid biosynthetic process, lipid biosynthetic process, metabolic process
Specific function: catalytic activity, 3-oxoacyl-[acyl-carrier-protein] synthase activity, transferase activity, transferring acyl groups other than amino-acyl groups

Gene Ontology:
Function: catalytic activity; 3-oxoacyl-[acyl-carrier-protein] synthase activity; transferase activity, transferring acyl groups other than amino-acyl groups
Process: fatty acid biosynthetic process; lipid biosynthetic process; metabolic process